A lipid-related gene of Mus musculus (LIPID MAPS Proteome Database).

Function: Important adipokine involved in the control of fat metabolism and insulin sensitivity, with direct anti-diabetic, anti-atherogenic and anti-inflammatory activities. Stimulates AMPK phosphorylation and activation in the liver and the skeletal muscle, enhancing glucose utilization and fatty-acid combustion. Antagonizes TNF-alpha by negatively regulating its expression in various tissues such as liver and macrophages, and also by counteracting its effects. Inhibits endothelial NF-kappa-B signaling through a cAMP-dependent pathway. May play a role in cell growth, angiogenesis and tissue remodeling by binding and sequestering various growth factors with distinct binding affinities, depending on the type of complex, LMW, MMW or HMW. {ECO:0000269 PubMed:11479627, ECO:0000269 PubMed:11479628, ECO:0000269 PubMed:12840063, ECO:0000269 PubMed:15734737, ECO:0000269 PubMed:15760892}.
Induction: During hormone-induced adipose differentiation and activated by insulin.
Ptm: HMW complexes are more extensively glycosylated than smaller oligomers. Hydroxylation and glycosylation of the lysine residues within the collagene-like domain of adiponectin seem to be critically involved in regulating the formation and/or secretion of HMW complexes and consequently contribute to the insulin- sensitizing activity of adiponectin in hepatocytes. {ECO:0000269 PubMed:11912203}.
Ptm: O-glycosylated. Not N-glycosylated (By similarity) O-linked glycans on hydroxylysine residues consist of Glc-Gal disaccharides bound to the oxygen atom of post-translationally added hydroxyl groups (By similarity). O-linked glycosylation in the N-terminal is disialylated with the structure Neu5Acalpha2->8Neu5Acalpha2->3Gal. Sialylated by alpha 2,8- sialyltransferase III. {ECO:0000250}.
Similarity: Contains 1 C1q domain. {ECO:0000255 PROSITE- ProRule:PRU00368}.
Similarity: Contains 1 collagen-like domain. {ECO:0000305}.
Subcellular Location: Secreted.
Subunit: Homomultimer. Forms trimers, hexamers and 12- to 18-mers. The trimers (low molecular weight complexes / LMW) are assembled via non-covalent interactions of the collagen-like domains in a triple helix and hydrophobic interactions within the globular C1q domain. Several trimers can associate to form disulfide-linked hexamers (middle molecular weight complexes / MMW) and larger complexes (higher molecular weight / HMW). The HMW-complex assembly may rely additionally on lysine hydroxylation and glycosylation. LMW, MMW and HMW complexes bind to HBEGF, MMW and HMW complexes bind to PDGFB, and HMW complex binds to FGF2. Interacts with CTRP9 via the C1q domain (heterotrimeric complex). {ECO:0000269 PubMed:15734737, ECO:0000269 PubMed:15760892, ECO:0000269 PubMed:16621799, ECO:0000269 PubMed:18787108, ECO:0000269 PubMed:19855092}.
Tissue Specificity: Synthesized exclusively by adipocytes and secreted into plasma.
KEGG pathways: AMPK signaling pathway; Non-alcoholic fatty liver disease (NAFLD)
GO function: hormone activity (IDA); identical protein binding (IPI); receptor binding (IDA); sialic acid binding (IEA)
GO process: adiponectin-activated signaling pathway (IEA); brown fat cell differentiation (IDA); cellular response to cAMP (IEA); cellular response to drug (IDA); cellular response to epinephrine stimulus (IEA); cellular response to insulin stimulus (IGI); circadian rhythm (IEA); detection of oxidative stress (IMP); fatty acid beta-oxidation (IMP); fatty acid oxidation (IDA); glucose homeostasis (IDA); glucose metabolic process (IDA); low-density lipoprotein particle clearance (ISS); membrane depolarization (IEA); membrane hyperpolarization (IEA); negative regulation of blood pressure (ISS); negative regulation of cell migration (IDA); negative regulation of DNA biosynthetic process (ISS); negative regulation of ERK1 and ERK2 cascade (ISS); negative regulation of fat cell differentiation (IDA); negative regulation of gluconeogenesis (IDA); negative regulation of granulocyte differentiation (ISS); negative regulation of heterotypic cell-cell adhesion (ISS); negative regulation of hormone secretion (IEA); negative regulation of I-kappaB kinase/NF-kappaB signaling (ISS); negative regulation of inflammatory response (IDA); negative regulation of intracellular protein transport (ISS); negative regulation of low-density lipoprotein particle receptor biosynthetic process (ISS); negative regulation of macrophage derived foam cell differentiation (ISS); negative regulation of macrophage differentiation (ISS); negative regulation of MAP kinase activity (IDA); negative regulation of metanephric mesenchymal cell migration (IDA); negative regulation of phagocytosis (ISS); negative regulation of platelet-derived growth factor receptor-alpha signaling pathway (IDA); negative regulation of platelet-derived growth factor receptor signaling pathway (IDA); negative regulation of protein autophosphorylation (ISS); negative regulation of receptor binding (ISS); negative regulation of smooth muscle cell migration (ISS); negative regulation of smooth muscle cell proliferation (ISS); negative regulation of synaptic transmission (ISS); negative regulation of transcription, DNA-templated (IMP); negative regulation of tumor necrosis factor-mediated signaling pathway (ISS); negative regulation of tumor necrosis factor production (ISS); positive regulation of blood pressure (IEA); positive regulation of cAMP-dependent protein kinase activity (IMP); positive regulation of cellular protein metabolic process (ISS); positive regulation of cholesterol efflux (ISS); positive regulation of fatty acid metabolic process (IMP); positive regulation of glucose import (IDA); positive regulation of glycogen (starch) synthase activity (ISS); positive regulation of I-kappaB kinase/NF-kappaB signaling (IDA); positive regulation of interleukin-8 production (ISS); positive regulation of metanephric glomerular visceral epithelial cell development (IMP); positive regulation of monocyte chemotactic protein-1 production (ISS); positive regulation of myeloid cell apoptotic process (ISS); positive regulation of peptidyl-tyrosine phosphorylation (IEA); positive regulation of protein kinase A signaling (ISS); positive regulation of protein phosphorylation (ISS); positive regulation of renal albumin absorption (IMP); positive regulation of signal transduction (IDA); protein heterotrimerization (IPI); protein homooligomerization (IDA); protein localization to plasma membrane (ISS); regulation of glucose metabolic process (ISS); response to activity (IEA); response to ethanol (IEA); response to glucocorticoid (IEA); response to glucose (IDA); response to hypoxia (IEA); response to linoleic acid (IEA); response to nutrient (IEA); response to sucrose (IEA); response to tumor necrosis factor (ISS)
GO component: cell periphery (ISS); cell surface (ISS); collagen trimer (IEA); endoplasmic reticulum (IDA); extracellular space (IDA); extracellular vesicular exosome (IEA); perinuclear region of cytoplasm (ISS)
Domains: Adiponectin; Collagen triple helix repeat; Complement C1q protein; Tumour necrosis factor-like domain

Name of this entry: Adipoq, adiponectin, C1Q and collagen domain containing (Mus musculus).